Phosphoglycerate mutase 1 (GPM1, YKL152C, UniProt P00950); also called PGAM 1, BPG-dependent PGAM 1, MPGM 1, Phosphoglyceromutase 1

Organism: Saccharomyces cerevisiae S288C
EC: 5.4.2.11
General function: Involved in catalytic activity
Specific function: Interconversion of 3- and 2-phosphoglycerate with 2,3- bisphosphoglycerate as the primer of the reaction. Can also Catalyze the reaction of EC 5.4.2.4 (synthase) and EC 3.1.3.13 (phosphatase), but with a reduced activity

Reactions
3-phospho-D-glyceroyl dihydrogen phosphate <=> 2,3-bisphospho-D-glyceric acid + hydron
2-phospho-D-glyceric acid <=> 3-phospho-D-glyceric acid

Pathways
Ethanol fermentation (PW002448); Glycolysis / Gluconeogenesis (ec00010); Methane metabolism (ec00680)

Metabolites
3-Phosphoglyceric acid; 2,3-bisphospho-D-glyceric acid; 3-phospho-D-glyceroyl dihydrogen phosphate; 2-phospho-D-glyceric acid; 3-phospho-D-glyceric acid; hydron; 2-phospho-d-glycerate

Gene Ontology
Function: isomerase activity; intramolecular transferase activity; intramolecular transferase activity, phosphotransferases; catalytic activity
Process: small molecule metabolic process; alcohol metabolic process; monosaccharide metabolic process; hexose metabolic process; glucose metabolic process; glucose catabolic process; glycolysis; metabolic process

References
PMID 6127696, PMID 2831102, PMID 1834353, PMID 8091859, PMID 8196765, PMID 8462867, PMID 9509572, PMID 14562106, PMID 17330950, PMID 17287358, PMID 17563356, PMID 18407956, PMID 6115412, PMID 9512715